# zeaxanthin,NADH:oxygen oxidoreductase
KEGG reaction R06946

[Equation]
Zeaxanthin + 2 Reduced ferredoxin + 2 H+ + Oxygen <=> Antheraxanthin + 2 Oxidized ferredoxin + H2O

[Compounds]
H2O (C00001, H2O)
Oxygen (C00007, O2)
H+ (C00080, H)
Reduced ferredoxin (C00138)
Oxidized ferredoxin (C00139)
Zeaxanthin (C06098, C40H56O2)
Antheraxanthin (C08579, C40H56O3)

[Substrate-product pairs]
Zeaxanthin / Antheraxanthin (RC01624)

[Pathways]
Carotenoid biosynthesis (map00906)
Metabolic pathways (map01100)
Biosynthesis of secondary metabolites (map01110)

[Modules]
Xanthophyll cycle (M01046)

[Enzymes]
zeaxanthin epoxidase (EC 1.14.15.21)

[Orthologs]
zeaxanthin epoxidase (ZEP, ABA1, K09838): Arabidopsis ABA1

[Comment]
zeaxanthin epoxidase
first step of two-step reaction (see R10070, R06946+R06947)
